MNXR177126: RXN-8220.c

Reaction: 17-O-acetylnorajmaline = norajmaline
Not balanced or not checked.

The same reaction in each source database:
- ModelSEED rxn24702 (RXN-8220.c): 17-O-Acetylnorajmaline = Norajmaline
